A KEGG ortholog group

Pathways:
  Calcium signaling pathway (map04020)
  Phospholipase D signaling pathway (map04072)
  Neuroactive ligand-receptor interaction (map04080)
  Neuroactive ligand signaling (map04082)
  Gap junction (map04540)
  Long-term potentiation (map04720)
  Retrograde endocannabinoid signaling (map04723)
  Glutamatergic synapse (map04724)
  Alzheimer disease (map05010)
  Huntington disease (map05016)
  Pathways of neurodegeneration - multiple diseases (map05022)
  Prostate cancer (map05215)

Functional classification:
  KEGG Orthology (KO) > Brite Hierarchies > Protein families: signaling and cellular processes > G protein-coupled receptors
  G protein-coupled receptors > Metabotropic glutamate receptor family > Glutamate (metabotropic)

Name of this ortholog: metabotropic glutamate receptor 5
KEGG ortholog K04604
Symbol: GRM5

Genes in model organisms:
  Homo sapiens (human): GRM5
  Mus musculus (house mouse): Grm5
  Caenorhabditis elegans (nematode): mgl-2
  Rattus norvegicus (rat): Grm5
  Danio rerio (zebrafish): grm5b, grm5a

Cross-references:
  GO: 0001639

References:
  Xiao XL et al. Metabotropic glutamate receptor 5 (mGluR5) regulates proliferation and differentiation of neuronal progenitors in the developmental hippocampus. Brain Res 1493:1-12 (2013) doi:10.1016/j.brainres.2012.11.015
  Minakami R et al. Molecular cloning and the functional expression of two isoforms of human metabotropic glutamate receptor subtype 5. Biochem Biophys Res Commun 199:1136-43 (1994) PMID:7908515
